TCTN2 (Homo sapiens): relations recorded in Comparative Toxicogenomics Database

TCTN2 is affected by 2,3,7,8-tetrachlorodibenzodioxine [PMID 17101203]; N(alpha)-methyl-L-tryptophan [PMID 31054353]; acrylamide [PMID 32763439]; aflatoxin B1 [PMID 27153756]; all-trans-retinoic acid [PMID 33167477]; aristolochic acid A [PMID 33212167]; benzo[a]pyrene [PMID 27901495]; cisplatin [PMID 27392435]; dicrotophos [PMID 28302478]; doxorubicin [PMID 29803840]; lead(0) [PMID 19921347]; leflunomide [PMID 28988120]; propanal [PMID 26079696]; sunitinib [PMID 31533062]; urethane [PMID 28818685].